A biochemical reaction

Equation
UDP-4-amino-4,6-dideoxy-N-acetyl-beta-L-altrosamine + Acetyl-CoA <=> UDP-2,4-bis(acetamido)-2,4,6-trideoxy-beta-L-altropyranose + CoA

Compounds
CoA (C00010, C21H36N7O16P3S)
Acetyl-CoA (C00024, C23H38N7O17P3S)
UDP-4-amino-4,6-dideoxy-N-acetyl-beta-L-altrosamine (C19961, C17H28N4O15P2)
UDP-2,4-bis(acetamido)-2,4,6-trideoxy-beta-L-altropyranose (C19971, C19H30N4O16P2)

Substrate-product pairs
CoA / Acetyl-CoA (RC00004)
UDP-4-amino-4,6-dideoxy-N-acetyl-beta-L-altrosamine / UDP-2,4-bis(acetamido)-2,4,6-trideoxy-beta-L-altropyranose (RC00166)

Pathways
Biosynthesis of various nucleotide sugars (map00541)
Metabolic pathways (map01100)
Biosynthesis of nucleotide sugars (map01250)

Modules
CMP-Pse5Ac7Ac biosynthesis, UDP-GlcNAc => CMP-Pse5Ac7Ac (M01007)

Name of this reaction: acetyl-CoA:UDP-4-amino-4,6-dideoxy-N-acetyl-beta-L-altrosamine 4-N-acetyltransferase
KEGG reaction R09842

Enzymes
UDP-4-amino-4,6-dideoxy-N-acetyl-beta-L-altrosamine N-acetyltransferase (EC 2.3.1.202)

Orthologs
UDP-4-amino-4,6-dideoxy-N-acetyl-beta-L-altrosamine N-acetyltransferase (pseH, K15896)

Cross-references
RHEA: 34158
